glutathione-mediated detoxification

Organism: Mus musculus
Source: MouseCyc (gene list; steps from MetaCyc)

Identifier: PWY-4061
Pathway class: Detoxification; Degradation/Utilization/Assimilation - Other
Linked pathways: a thiol -> oxidation and/or methylation; a mercapturate -> export from the cell
Expected taxonomic range: Opisthokonta
References: PMID 4892500, 15627473, 1939239, 8145281, 4024656, 5627473, 11876405, 9045797, 9755286, 12480900

Summary (from the reference record of this pathway):
Please note: This is a general detoxification pathway, where the first step can be catalyzed by many different enzymes, collectively known as glutathione transferases, or GSTs. In the first reaction, R may be an aliphatic, aromatic or heterocyclic group, and X may be a sulfate, nitrile or halide group.

General Background

Thiols play several major roles in the cell; they help maintain the redox balance, keeping a reduced environment (see the pathway glutathione redox reactions II), they fight reactive oxygen and nitrogen species (ROS and NOS, respectively), and they are involved in the detoxification of many other toxins and stress-inducing factors.

In most organisms the major thiol is the tripeptide glutathione (γ-Glu-Cys-Gly, known as GSH). GSH is active against toxins by a process that involves multiple enzymes, and in the case of eukaryotes, occurs across multiple organs.

About This Pathway

In this important detoxification mechanism GSH binds to electrophilic chemicals, forming conjugates which are exported from the cell. These conjugation reactions have been demonstrated for a multitude of foreign chemicals, as well as endogenous reactive intermediates. GSH has been shown to form thioether conjugates with leukotrienes, a prostaglandin, hepoxilin, nitric oxide, hydroxyalkenals, L-ascorbate, L-dopa, dopamine, and maleate, and it forms thioesters with L-cysteine, coenzyme A, proteins, and other cellular thiols [PMID 9755286]. In addition, GSH also binds endogenous metals, such as copper, selenium, chromium, and zinc, via nonenzymatic reactions.

The first step is catalyzed by glutathione S-transferase, a family of enzymes found mainly in the cytosol. Once formed, the GSH-toxin conjugates are metabolized by the same degradative enzymes that metabolize GSH (see γ-glutamyl cycle). The GSH-toxin conjugate is transported out of the cell, where it is subsequently degraded by γ-glutamyl hydrolase or γ-glutamyl transpeptidase, and dipeptidases. The breakdown products of the GSH-toxin conjugates (glutamate and glycine) are reabsorbed and can be used for GSH synthesis. The an L-cysteine-S-conjugate that is left is also transported back into the cell, where it can be metabolized in different ways.

One route is the acetylation of the amino group of the cysteinyl residue by intracellular N-acetyltransferases to form the corresponding mercapturic acids (N-acetylcysteine S-conjugates). The addition of the N-acetylcysteine moiety generally increases the compound's polarity and water solubility, and converts neutral compounds to anions, facilitating their transport across cell membranes and their excretion from the organism [PMID 4892500]. Mercapturic acids are released into the circulation or bile [PMID 1939239]; some are eventually excreted in urine, and some may undergo further metabolism.

A second route for an L-cysteine-S-conjugate is the breakage of the carbon-sulfur bond, catalyzed by cysteine-S-conjugate β-lyase resulting in the formation of thiols, pyruvate and ammonia [PMID 4024656, 9045797, 15627473]. This enzymatic activity has been shown in both eukaryotes [PMID 5627473] and prokaryotes [PMID 12480900]. The thiols which are produced in this reaction are most likely oxidized to sulfonates, or methylated to methylsulfinyl or methylsulfonyl derivatives.

Yet additional fates for an L-cysteine-S-conjugate are possible. It has been shown that these compounds can be substrates for other enzymes, including aminotransferase and L-amino acid oxidase [PMID 15627473].

While this pathway has been studied in detail in eukaryotes, considerably less in known about bacteria. Recent sequencing projects of bacterial genomes have revealed the presence of numerous glutathione S-transferase genes in many microbes [PMID 9045797, 11876405]. Biochemical evidence for the activity of such enzymes is also abundant. It has also been shown that glutathione conjugates can be metabolized to cysteine conjugates by the action of soil microorganisms, although the specific enzymes involved in the process have not been identified [Field96]. It seems that bacteria are more likely to continue by the cysteine conjugate lyase route, as there are several reports for this activity in bacteria [PMID 4024656, 12480900].

Steps:
1. glutathione + RX => a glutathione-S-conjugate + HX (EC 2.5.1.18; GSHTRAN-RXN)
2. a glutathione-S-conjugate [in] + ATP [in] + H2O [in] => a glutathione-S-conjugate [out] + ADP [in] + phosphate [in] + H+ [in] (EC 7.6.2.3; TRANS-RXN-358; location: out to in, vacuolar membrane)
3. a glutathione-S-conjugate + H2O => an (L-cysteinylglycine)-S-conjugate + L-glutamate (EC 3.4.19.13; RXN-6641)
4. an (L-cysteinylglycine)-S-conjugate + H2O => an L-cysteine-S-conjugate + glycine (EC 3.4.13.23; RXN-6642)
5. an L-cysteine-S-conjugate => a thiol + 2-aminoprop-2-enoate (RXN-15582)
6. 2-aminoprop-2-enoate => 2-iminopropanoate (RXN-15124; spontaneous)
7. 2-iminopropanoate + H2O => pyruvate + ammonium (EC 3.5.99.10; RXN-15127; spontaneous)
8. an L-cysteine-S-conjugate + acetyl-CoA => a mercapturate + coenzyme A + H+ (EC 2.3.1.80; 2.3.1.80-RXN)
   follows step 4

Genes (28): Mgst3, Gsta3, Gstm7, Gstm6, Gstm5, Gstm4, Gstm3, Gstm2, Gstm1, Mgst1, Gstk1, Gsta4, Gsta2, Gsta1, Gsta, Gstt2, Gstt1, Gstz1, Gstp1, Gsto2, Gsto1, Gstt3, Gstp2, Gstt4, Gsta5, Anpep, Ggh, Folh1
